MKC8866
Rattus norvegicus, Comparative Toxicogenomics Database, MeSH C000712173

MKC8866 results in decreased activity of protein:
- Ern1 (PMID 35028790)

Interactions in context:
- MKC8866 promotes the reaction [shikonin inhibits the reaction [Glutamic Acid results in decreased expression of BCL2 protein]] (PMID 35028790)
- MKC8866 promotes the reaction [shikonin inhibits the reaction [Glutamic Acid results in increased expression of XBP1 protein alternative form]] (PMID 35028790)
